a [protein] C-terminal L-alanine (cpd45329) in ModelSEED biochemistry

formula C3H6NO2R, charge 0; SMILES *[NH2+][C@@H](C)C(=O)[O-]

MetaCyc C-terminal-L-alanine

Formed in:
- H2O + a [protein] C-terminal L-alaninyl-thia-L-glutamate <=> a [protein] C-terminal L-alanine + 3-thia-L-glutamate (rxn58566)
Consumed in:
- H2O + ATP + Charged-CYS-tRNAs + a [protein] C-terminal L-alanine <=> PPi + AMP + H+ + CYS-tRNAs + a [protein] C-terminal L-alaninyl-L-cysteine (rxn58931)